MNXR95286: Acnacngalgbside hs intracellular transport

Reaction: Disialyl galactosylgloboside (homo sapiens) [side 1] = Disialyl galactosylgloboside (homo sapiens) [side 2]
Mass and charge balanced. Transport between compartments.

The same reaction in each source database:
- BiGG ACNACNGALGBSIDEte: Disialyl galactosylgloboside (homo sapiens) [extracellular] = Disialyl galactosylgloboside (homo sapiens) [cytosol]
- BiGG ACNACNGALGBSIDEtg (Acnacngalgbside hs intracellular transport): Disialyl galactosylgloboside (homo sapiens) [Golgi] = Disialyl galactosylgloboside (homo sapiens) [cytosol]
- BiGG EX_acnacngalgbside_hs_e (Disialyl galactosylgloboside (homo sapiens) exchange): Disialyl galactosylgloboside (homo sapiens) [model boundary] = Disialyl galactosylgloboside (homo sapiens) [extracellular]
